Ligand: artemotil
Type: synthetic organic

Targets:
 (pIC50 8.8; plasmodium falciparum d6; [3H]-hypoxanthine incorporation; PMID 8470775)
 (pIC50 8.8; plasmodium falciparum w2; [3H]-hypoxanthine incorporation; PMID 8470775)